Reaction: H2O + Carbobenzoxy-Gly-Gly-Tyr <-> Tyrosine + Carbobenzoxy-Gly-Gly (SABIO-RK)
MetaNetX Reaction: MNXR130654

Helicoverpa armigera: carboxypeptidase A (EC 3.4.17.1).
  H2O + Carbobenzoxy-Gly-Gly-Tyr => Tyrosine + Carbobenzoxy-Gly-Gly; rate law Michaelis-Menten; recombinant; pH 8, 25 °C; Km(Carbobenzoxy-Gly-Gly-Tyr) 0.0002387 ± 4e-05 M, kcat 57 ± 3.8 s^-1, kcat/Km(Carbobenzoxy-Gly-Gly-Tyr) 2.38e+05 M^-1 s^-1
Homo sapiens: carboxypeptidase A2 (EC 3.4.17.15).
  Carbobenzoxy-Gly-Gly-Tyr + H2O => Carbobenzoxy-Gly-Gly + Tyrosine; rate law Michaelis-Menten; recombinant; pH 7.5, 25 °C; kcat 70 ± 5.3 s^-1, Km(Carbobenzoxy-Gly-Gly-Tyr) 0.000125 ± 1.5e-05 M, kcat/Km(Carbobenzoxy-Gly-Gly-Tyr) 56 M^-1 s^-1
  Carbobenzoxy-Gly-Gly-Tyr + H2O => Carbobenzoxy-Gly-Gly + Tyrosine; rate law Michaelis-Menten; recombinant; pH 8, 25 °C; kcat/Km(Carbobenzoxy-Gly-Gly-Tyr) 5.6e+05 M^-1 s^-1, kcat 70 ± 5.3 s^-1, Km(Carbobenzoxy-Gly-Gly-Tyr) 0.000125 ± 1.5e-05 M
Also curated for: Helicoverpa armigera EC 3.4.17.1 carboxypeptidase A (PMID 12846836); Homo sapiens EC 3.4.17.15 carboxypeptidase A2 (PMID 12846836); Homo sapiens EC 3.4.17.15 carboxypeptidase A2 (PMID 9450539).